LGALS1: pathway-derived functional interactions
Reactome functional interaction network. Organism: Homo sapiens.

- LGALS1 acts on and is acted on by [activation, catalysis, same complex, shared input] FAM20C.
- LGALS1 is acted on by [activation] FAM20A.